Candidate Homo sapiens genes, from OCR of the figure and alias matching: WNT3A, WNT4, AXIN1, AXIN2

Caption: Model for the modulation of Wnt/β-catenin pathway by extracellular domains of Frizzled receptors. We propose that a complex formed between Xfz4S and Wnt-3a/-8/-8b could be recognized by LRP and Wnt signaling could be activated in LRP dependent manner. Complexes between Xfz4S and Wnt-4/-5a/-11 would not be recognized by LRP and Xfz4S and Wnt/β-catenin signaling would not be activated by these Wnts.
Paper: Xenopus frizzled-4S, a splicing variant of Xfz4 is a context-dependent activator and inhibitor of Wnt/β-catenin signaling. Rajeeb Kumar Swain, et al. Cell Commun Signal. 2005;3:12-12. PMC1291380, F5
Pathway figure: Model for the modulation of Wnt/Beta-catenin pathway by extracellular domains of Frizzled receptors
